glycine-gated cation channel activity involving GRIN1 and GRIN3B (Human)
Organism: Homo sapiens
Type: Gene Ontology causal activity model
Gene products: GRIN1, GRIN3B

Activities:
1. glycine-gated cation channel activity, enabled by GRIN1 [sequence similarity: GO_REF:0000024]
   occurs in: postsynaptic membrane (part of neuron) [GO_REF:0000024]
   part of: monoatomic cation transmembrane transport (part of regulation of synaptic plasticity) [GO_REF:0000024]
   small-molecule activator (+): glycine
   directly positively regulates (+) step 3 (neurotransmitter receptor complex transmitter-gated monoatomic ion channel activity) [sequence similarity: GO_REF:0000024]

2. glycine-gated cation channel activity, enabled by GRIN3B [sequence similarity: GO_REF:0000024]
   occurs in: presynaptic membrane (part of neuron) [GO_REF:0000024]
   part of: monoatomic cation transmembrane transport (part of regulation of synaptic plasticity) [GO_REF:0000024]
   small-molecule activator (+): glycine
   directly positively regulates (+) step 3 (neurotransmitter receptor complex transmitter-gated monoatomic ion channel activity) [sequence similarity: GO_REF:0000024]

3. transmitter-gated monoatomic ion channel activity, enabled by neurotransmitter receptor complex (made of GRIN1, GRIN3B) [sequence similarity: GO_REF:0000024]
   sodium(1+) + calcium(2+) => sodium(1+) + calcium(2+) [GO_REF:0000024]
   occurs in: presynaptic membrane (part of neuron) [GO_REF:0000024]
   part of: monoatomic cation transmembrane transport (part of regulation of synaptic plasticity) [GO_REF:0000024]